Candidate Homo sapiens genes, from OCR of the figure and alias matching: CPT1A, SCAP, INSIG1, FASN, PCK1

Caption: GW1516 intervention inhibits progression of hepatic steatosis in mice. Selective insulin resistance in the liver is induced in mice fed a high-fat diet. Despite hyperinsulinemia, insulin fails to decrease gluconeogenesis due to resistance of the FoxO1 pathway (loss of fasting/refeeding regulation of phospho-serine, pS), whereas the mTORC1/SREBP-1c pathway maintains insulin sensitivity (fasted pS-mTOR is elevated and increased even further with refeeding), leading to increased FA synthesis and TG accumulation. Pathways affected by diet are denoted by black arrows. Red arrows and crosses indicate the effects of GW1516 intervention. PPARδ activation attenuated hepatic TG accumulation as a consequence of increased FA oxidation and reduced FA synthesis. GW1516 stimulated FA oxidation due to increased Cpt1a expression. Increased hepatic AMPK activation by GW1516 was, in part, required for reduction of FA synthesis. The PPARδ agonist suppressed hyperinsulinemia, corrected signaling through the FoxO1 pathway, and normalized signaling through the mTORC1/SREBP-1c pathway. GW1516 decreased Srebf1c expression and inhibited the conversion of precursor SREBP-1c (pSREBP-1c) to the active nuclear form (nSREBP-1c), in part, due to increased expression of Insig1, which collectively contributed to the decreased FA synthesis. PPRE, PPAR response element; SCAP, SREBP cleavage-activating protein; SRE, sterol response element.
Paper: PPARδ activation attenuates hepatic steatosis in Ldlr−/− mice by enhanced fat oxidation, reduced lipogenesis, and improved insulin sensitivity. Lazar A. Bojic, et al. J Lipid Res. 2014 Jul;55(7):1254-1266. PMC4076091, Fig. 7
Pathway figure: GW1516 intervention inhibits progression of hepatic steatosis in mice
